A glycan

## Properties
Mass: 2500.3 (Asn)
Composition: (Gal)4 (GlcNAc)6 (LFuc)1 (Man)3 (Asn)1

The glycan described above: (Gal)4 (GlcNAc)6 (LFuc)1 (Man)3 (Asn)1
KEGG glycan G12106
